Ligand: chloramphenicol
Type: natural product, approved drug

Targets:
- TAS2R41 [TAS2R41] (agonist; human; PMID 23632330)
- TAS2R8 [TAS2R8] (agonist; human; PMID 20022913)